Compound: 4,5-Methylenedioxy-6-hydroxyaurone
KEGG compound C08722

Properties:
  Formula: C16H10O5
  Exact mass: 282.0528
  Mol weight: 282.25

Classification:
  Lipids > PK  Polyketides > PK12 Flavonoids > PK1213 Aurone flavonoids
  Phytochemical compounds > Flavonoids > Flavonoids > Aurones

Cross-references:
  CAS: 135383-79-8
  PubChem: 10915
  ChEBI: 1749
  LIPIDMAPS: LMPK12130053
  KNApSAcK: C00002385
  NIKKAJI: J412.392A
